FGFR2: innate immunity interactions
Curated in InnateDB. Organism: Homo sapiens.

- E2F1 physically associates with FGFR2 gene (physical association; FGFR2 DNA). chromatin immunoprecipitation assay, epithelial cell, breast adenocarcinoma cell line, PMID 24290378
- ESR1 physically associates with FGFR2 gene (physical association; FGFR2 DNA). chromatin immunoprecipitation assay, epithelial cell, breast adenocarcinoma cell line, PMID 24290378
- FOXA1 physically associates with FGFR2 gene (physical association; FGFR2 DNA). chromatin immunoprecipitation assay, epithelial cell, medullary breast carcinoma cell, PMID 24290378